KIFC1
Organism: Homo sapiens
Identifier: Q9BW19
Protein name: Kinesin-like protein KIFC1

Regulation collected from pathway and interaction resources:
1. CDK1 (Cyclin-dependent kinase 1) activates KIFC1 [PhosphoSite, REACH, SIGNOR, Sparser; PMID 24510915, 33397932, 27102297]
2. ANAPC1+ANAPC10+ANAPC11+ANAPC13+ANAPC2+ANAPC4+ANAPC5+ANAPC7+CDC16+CDC23+CDC26+CDC27 complex inhibits KIFC1 [SIGNOR; PMID 24510915]
3. ATM (Serine-protein kinase ATM) activates KIFC1 [PhosphoSite, REACH, SIGNOR, Sparser; PMID 33397932]
4. ATR (Serine/threonine-protein kinase ATR) activates KIFC1 [PhosphoSite, REACH, SIGNOR, Sparser; PMID 33397932]
5. CCNB1+CDK1 complex activates KIFC1 [SIGNOR; PMID 24510915]
6. Signalling regulators without a cited paper, each acts on KIFC1: CHEK1 [PhosphoSite, iPTMnet]
7. hsa-miR-135a-3p targets the mRNA of KIFC1 [miRTarBase; PMID 27366092]
8. Phosphorylation at Ser6 by CDK1 [PhosphoSite, REACH, SIGNOR, Sparser; PMID 24510915, 27102297, 33397932]
9. Phosphorylation at Ser26 by ATR [PhosphoSite, REACH, SIGNOR, Sparser; PMID 33397932]; ATM [PhosphoSite, REACH, SIGNOR, Sparser; PMID 33397932]; CHEK1 [PhosphoSite]; CDK1 [PhosphoSite]
10. Phosphorylation at Ser31 by CDK1 [PhosphoSite]

Intercellular roles and location: intracellular